Relations of Homo sapiens TSKS in Comparative Toxicogenomics Database, through Pathway Commons
Pathway Commons computed the links between genes from records about chemicals. Many just mean that two genes share a chemical or a treatment in the cited papers.

TSKS has its expression controlled by INS [PMID 28628672].
TSKS is affected by 3-isobutyl-1-methyl-7H-xanthine [PMID 28628672]; benzo[a]pyrene [PMID 30157460]; bisphenol F [PMID 28628672]; dexamethasone [PMID 28628672]; indometacin [PMID 28628672].